RHEA:58620: N-decanoyl-(2S)-hydroxyglycine = decanamide + glyoxylate

Left side:
- N-decanoyl-(2S)-hydroxyglycine [N-decanoyl-(2S)-hydroxyglycinate]: CHEBI:142692; formula C12H22NO4, charge -1; SMILES CCCCCCCCCC(=O)N[C@@H](O)C(=O)[O-]
Right side:
- decanamide: CHEBI:38833; formula C10H21NO, charge 0; SMILES CCCCCCCCCC(N)=O
- glyoxylate: CHEBI:36655; formula C2HO3, charge -1; SMILES O=CC(=O)[O-]
Reaction SMILES (left to right): CCCCCCCCCC(=O)N[C@@H](O)C(=O)[O-]>>CCCCCCCCCC(N)=O.[H]C(=O)C(=O)[O-]
Status: approved, chemically balanced.

Enzymes curated in Swiss-Prot (4 proteins, 4 organisms):
- Rattus norvegicus (Rat): Pam, Peptidylglycine alpha-amidating monooxygenase (P14925; experimental; PMID:10079066)
- Bos taurus (Bovine): PAM, Peptidyl-glycine alpha-amidating monooxygenase (P10731; by similarity)
- Homo sapiens (Human): PAM, Peptidyl-glycine alpha-amidating monooxygenase (P19021; by similarity)
- Mus musculus (Mouse): Pam, Peptidyl-glycine alpha-amidating monooxygenase (P97467; by similarity)

Literature: PMID:10079066
